ifnphi1 (ZFIN:ZDB-GENE-030721-3)
GO-CAM causal activity model. Organism: Danio rerio.

Annotated activities:
- ifnphi1 acts causally upstream of or within response to exogenous dsRNA [direct assay: PMID 16225395]
- ifnphi1 acts causally upstream of or within regulation of defense response to virus by host [direct assay: PMID 12525633]
- ifnphi1 acts causally upstream of or within response to virus [direct assay: PMID 16007375]
- ifnphi1 acts causally upstream of or within defense response to bacterium [direct assay: PMID 19265122]
- ifnphi1 acts causally upstream of or within defense response to virus [genetic interaction: PMID 19717522]
- ifnphi1 acts causally upstream of or within response to arsenic-containing substance [direct assay: PMID 16007375]